Organism: Homo sapiens
Source: TCDB, family

Members (4):
- UPK2, UPK3A, UPK3B, UPK3BL1

Category: Uroplakin 2/3 (UPK2/3)